Candidate Homo sapiens genes, from OCR of the figure and alias matching: PIK3R5, PIK3R4, PIK3CA, PIK3R6, PIK3CD, PIK3CG, PIK3R3, AKT1, PIK3CB, AKT3, AKT2

Caption: A schematic diagram of the proposed function of the lncRNA SULT1C2A‐rno‐miR‐466c‐5p‐Foxo4 axis during somitogenesis stage from GDs 9 to 11. We speculate that VAD leads to down‐regulation of Foxo4, and spatiotemporally expressed lncRNA‐SULT1C2A, as a ceRNA, binds to miR‐466c‐5p to promote Foxo4‐associated somitogenesis of the rat embryo via activation of the PI3K‐AKT signalling pathway
Paper: LncRNA‐SULT1C2A regulates Foxo4 in congenital scoliosis by targeting rno‐miR‐466c‐5p through PI3K‐ATK signalling. Chong Chen, et al. J Cell Mol Med. 2019 Jul;23(7):4582-4591. PMC6584475, F6
Pathway figure: Schematic diagram of the proposed function of the lncRNA SULT1C2A‐rno‐miR‐466c‐5p‐Foxo4 axis during somitogenesis stage from GDs 9 to 11
